Organism: Homo sapiens
Modification: phosphorylation

Substrates and sites (the sources may list a subunit or partner of the modifying enzyme):
MAPK1: Tyr187 [NCI-PID, SIGNOR; PMID 10206983, 10702794, 16226275]
MAPK14: Tyr182 [SIGNOR; PMID 10206983]

Enzyme: PTPN7
Protein name: Tyrosine-protein phosphatase non-receptor type 7